# 2-Hydroxy-3,5-dichlorobiphenyl
KEGG compound C14370
Also called: 3,5-Dichloro-2-hydroxybiphenyl; 2,4-Dichloro-6-phenylphenol

[Properties]
* Formula: C12H8Cl2O
* Exact mass: 237.9952
* Mol weight: 239.0973

[Cross-references]
* CAS: 5335-24-0
* PubChem: 17395370
* ChEBI: 34279
* NIKKAJI: J146.420E
